One subsystem of iECP_1309, a genome-scale metabolic model of Escherichia coli 536: 3 reactions and 3 genes.

- O-Acetyl-L-serine + Thiosulfate => Acetate + S-Sulfo-L-cysteine in the cytosol. O-acetyl-L-serine sulfhydrylase (EC 2.5.1.47), encoded by ECP_2444. Rhea 30891, 30893; KEGG R03132; MetaNetX MNXR95415.
- 2 Reduced glutathione + Hydrogen peroxide => Oxidized glutathione + 2 H2O in the cytosol. Glutathione peridoxase (EC 1.11.1.9), encoded by ECP_1658. Rhea 16833, 16836; KEGG R00274; MetaNetX MNXR100446.
- Agmatine [periplasm] + Putrescine [cytosol] <=> Agmatine [cytosol] + Putrescine [periplasm]. Agmatine/putrescine antiporter (periplasm), encoded by ECP_0607. MetaNetX MNXR95553.

Genes: ECP_2444, ECP_1658, ECP_0607

Subsystem: Exchange